A compound

Properties
Formula: C40H44N4O
Exact mass: 596.3515
Mol weight: 596.80

Classification
Phytochemical compounds > Alkaloids > Alkaloids derived from tryptophan and anthranilic acid > Indole alkaloids
Natural toxins > Phytotoxins > Alkaloids > Indole alkaloids

The compound described above: C-Curarine
KEGG compound C09144
Also called: C-Curarine I

Cross-references
CAS: 7168-64-1
PubChem: 11336
KNApSAcK: C00001711
NIKKAJI: J2.409.583E
